Estradiol
Sus scrofa, Comparative Toxicogenomics Database, MeSH D004958

Estradiol affects the expression of protein:
- CD40, CD40LG, F3 (PMID 15964915)
- ESR1, ESR2 (PMID 15653758)

Estradiol results in increased expression of mRNA:
- HOXA10, PTGS2 (PMID 21705055)
- FGF7 (PMID 15271478)
- LEP (PMID 23153703)
- PGR (PMID 16431846)

Estradiol results in increased phosphorylation of protein:
- ACACA (PMID 15967841)
- AKT1 (PMID 17348974)
- NOS3 (PMID 16680078)

Estradiol results in increased expression of protein:
- ADIPOR1, ADIPOR2 (PMID 28284726)
- TNFRSF11B (PMID 15713688)

Estradiol results in decreased expression of protein:
- ESR1 (PMID 16431846)
- SPP1 (PMID 15713688)

Estradiol affects the expression of mRNA:
- F3 (PMID 15964915)
- NOS3 (PMID 15653758)

Estradiol results in decreased expression of protein alternative form:
- ESR1 (PMID 17348974)

Estradiol results in increased secretion of protein:
- LEP (PMID 23153703)

Estradiol affects the secretion of protein:
- MMP2 (PMID 15653758)

Estradiol results in decreased expression of mRNA:
- NOS3 (PMID 16680078)

Estradiol results in increased expression of protein alternative form:
- PRLR (PMID 18492821)

Interactions in context:
- ADIPOQ protein results in increased secretion of Estradiol (PMID 28284726)
- Benzo(a)pyrene inhibits the reaction [ADIPOQ protein results in increased secretion of Estradiol] (PMID 28284726)
- bisphenol A promotes the reaction [ADIPOQ protein results in increased secretion of Estradiol] (PMID 28284726)
- Estradiol results in increased expression of and results in increased secretion of ADIPOQ protein (PMID 28284726)
- halowax 1051 inhibits the reaction [ADIPOQ protein results in increased secretion of Estradiol] (PMID 28284726)
- Hexachlorobenzene inhibits the reaction [ADIPOQ protein results in increased secretion of Estradiol] (PMID 28284726)
- bisphenol AF inhibits the reaction [[FSHB protein co-treated with Androstenedione] results in increased chemical synthesis of and results in increased secretion of Estradiol] (PMID 34019995)
- bisphenol S inhibits the reaction [[FSHB protein co-treated with Androstenedione] results in increased chemical synthesis of and results in increased secretion of Estradiol] (PMID 34019995)
- deoxynivalenol affects the reaction [[FSHB protein co-treated with IGF1 protein] results in increased abundance of Estradiol] (PMID 17656051)
- [FSHB protein co-treated with Androstenedione] results in increased chemical synthesis of and results in increased secretion of Estradiol (PMID 34019995)
- [FSHB protein co-treated with IGF1 protein] results in increased abundance of Estradiol (PMID 17656051)
- FSHB protein results in increased chemical synthesis of Estradiol (PMID 29273543)
- lead acetate inhibits the reaction [FSHB protein results in increased chemical synthesis of Estradiol] (PMID 29273543)
- Estradiol promotes the reaction [Progesterone results in increased expression of HOXA10 mRNA] (PMID 21705055)
- Fulvestrant inhibits the reaction [Estradiol results in increased expression of HOXA10 mRNA] (PMID 21705055)
- deoxynivalenol affects the reaction [IGF1 protein results in increased abundance of Estradiol] (PMID 17656051)
- IGF1 protein results in increased abundance of Estradiol (PMID 17656051)
- Zearalenone affects the reaction [IGF1 protein results in increased abundance of Estradiol] (PMID 17656051)
- Biological Products inhibits the reaction [LHB protein results in increased secretion of Estradiol] (PMID 26055946)
- Cod Liver Oil inhibits the reaction [LHB protein results in increased secretion of Estradiol] (PMID 26055946)
- Industrial Waste inhibits the reaction [LHB protein results in increased secretion of Estradiol] (PMID 26055946)
- LHB protein results in increased secretion of Estradiol (PMID 26055946)
- Estradiol results in increased phosphorylation of and results in increased activity of NOS3 protein (PMID 15967841)
- Fulvestrant inhibits the reaction [Estradiol results in increased phosphorylation of NOS3 protein] (PMID 17618301)
- Estradiol affects the secretion of [PDGFB protein binds to PDGFB protein] (PMID 15653758)
- Estradiol results in increased phosphorylation of and results in increased activity of PRKAA1 protein (PMID 15967841)
- Fulvestrant inhibits the reaction [Estradiol results in increased expression of PTGS2 mRNA] (PMID 21705055)

Effects on cell and tissue processes:
- 4-(6-bromo-1,3-benzodioxol-5-yl)-3a,4,5,9b-3H-cyclopenta(c)quinoline inhibits the reaction [[bisphenol A results in decreased estradiol secretion] which results in decreased secretion of Estradiol], in Testis (PMID 31266599)
- 4-(6-bromo-1,3-benzodioxol-5-yl)-3a,4,5,9b-3H-cyclopenta(c)quinoline inhibits the reaction [[tetrabromobisphenol A results in decreased estradiol secretion] which results in decreased secretion of Estradiol], in Testis (PMID 31266599)
- 4-(6-bromo-1,3-benzodioxol-5-yl)-3a,4,5,9b-3H-cyclopenta(c)quinoline inhibits the reaction [[tetrachlorodian results in decreased estradiol secretion] which results in decreased secretion of Estradiol], in Testis (PMID 31266599)
- [4-(6-bromo-1,3-benzodioxol-5-yl)-3a,4,5,9b-3H-cyclopenta(c)quinoline results in decreased estradiol secretion] which results in decreased secretion of Estradiol, in Testis (PMID 31266599)
- bisphenol A inhibits the reaction [[4-(6-bromo-1,3-benzodioxol-5-yl)-3a,4,5,9b-3H-cyclopenta(c)quinoline results in decreased estradiol secretion] which results in decreased secretion of Estradiol], in Testis (PMID 31266599)
- [bisphenol A results in decreased estradiol secretion] which results in decreased secretion of Estradiol, in Testis (PMID 31266599)
- tetrabromobisphenol A inhibits the reaction [[4-(6-bromo-1,3-benzodioxol-5-yl)-3a,4,5,9b-3H-cyclopenta(c)quinoline results in decreased estradiol secretion] which results in decreased secretion of Estradiol], in Testis (PMID 31266599)
- [tetrabromobisphenol A results in decreased estradiol secretion] which results in decreased secretion of Estradiol, in Testis (PMID 31266599)
- tetrachlorodian inhibits the reaction [[4-(6-bromo-1,3-benzodioxol-5-yl)-3a,4,5,9b-3H-cyclopenta(c)quinoline results in decreased estradiol secretion] which results in decreased secretion of Estradiol], in Testis (PMID 31266599)
- [tetrachlorodian results in decreased estradiol secretion] which results in decreased secretion of Estradiol, in Testis (PMID 31266599)
- [bisphenol A results in increased estrogen biosynthetic process] which results in increased abundance of Estradiol, in Granulosa Cells, Cells, Cultured (PMID 30972826)
- [Thyroxine results in decreased estrogen biosynthetic process] which results in decreased abundance of Estradiol, in Granulosa Cells, Cells, Cultured (PMID 30972826)
- [Biological Products affects estrogen metabolic process] which results in increased abundance of Estradiol, in Leydig Cells, Cells, Cultured (PMID 26055946)
- [Cod Liver Oil affects estrogen metabolic process] which results in increased abundance of Estradiol, in Leydig Cells, Cells, Cultured (PMID 26055946)
- [Industrial Waste affects estrogen metabolic process] which results in increased abundance of Estradiol, in Leydig Cells, Cells, Cultured (PMID 26055946)
- [abiraterone results in decreased estrogen secretion] which results in decreased abundance of Estradiol, in Testis, Organoids, Extracellular Fluid (PMID 38897308)
- Estradiol affects regulation of bone development, in Femur (PMID 27452193)
- Estradiol affects regulation of bone development, in Tibia (PMID 27452193)
